# GPI mannosyltransferase 1 subunit X
KEGG ortholog K07541
Symbol: PIGX

Reactions catalysed:
- Dolichyl phosphate D-mannose + G00145 <=> Dolichyl phosphate + G00146 (R05919)

Pathways:
- Glycosylphosphatidylinositol (GPI)-anchor biosynthesis (map00563)
- Metabolic pathways (map01100)

Modules:
- GPI-anchor biosynthesis, core oligosaccharide (M00065)

Functional classification:
- Glycosyltransferase reactions [br08203.html] > Mannosyltransferase reactions

Genes in model organisms:
- Homo sapiens (human): PIGX
- Mus musculus (house mouse): Pigx
- Drosophila melanogaster (fruit fly): PIG-X
- Saccharomyces cerevisiae (budding yeast): PBN1
- Arabidopsis thaliana (thale cress): AT5G46850
- Rattus norvegicus (rat): Pigx
- Danio rerio (zebrafish): pigx
- Oryza sativa japonica (Japanese rice): 4352700

References:
- Ashida H et al. Mammalian PIG-X and yeast Pbn1p are the essential components of glycosylphosphatidylinositol-mannosyltransferase I. Mol Biol Cell 16:1439-48 (2005) doi:10.1091/mbc.E04-09-0802
